Candidate Homo sapiens genes, from OCR of the figure and alias matching: TMED7, LINC01194, CRIPTO3, C3, ERVK-3

Caption: Microglial cells (shown in green) under physiological conditions have ramified appearance and are the resident immune cells of the central nervous system (neuronal cells shown in yellow). Microglia are involved in a variety of functions such as pruning of synapses, phagocytosis of pathogens, apoptotic and necrotic cells, and regulation of neurogenesis and neuronal plasticity, thus helping in overall effective functioning of the central nervous system. During development of the brain, synaptic pruning takes place where the complement system aids microglia in the removal of weak synapses. However, in AD, neurons and glial cells synthesise and secrete complement proteins such as C1q. C1q can bind to synapses and cause activation of the complement classical pathway leading to cleavage of C3 to yield C3b, an opsonin which will tag synapses. Microglia recognise the tagged C3b neurons via their CR3 receptor and phagocytose the neurons which can eventually lead to neurodegeneration. (Figure adapted from Dalakas, M.C.; Alexopoulos, H., Spaeth, P.J. Complement in neurological disorders and emerging complement-targeted therapeutics. Nat Rev Neurol. 2020, 16, 601–617).
Paper: Complement System in Alzheimer’s Disease. Akash Shah, et al. Int J Mol Sci. 2021 Dec;22(24):13647. PMC8705098, F3
Pathway figure: Complement System in Alzheimer’s Disease
